Ortholog: ezrin
KEGG ortholog K08007
Symbol: EZR, VIL2

[Pathways]
  IgSF CAM signaling (map04517)
  Tight junction (map04530)
  Leukocyte transendothelial migration (map04670)
  Regulation of actin cytoskeleton (map04810)
  Gastric acid secretion (map04971)
  Pathogenic Escherichia coli infection (map05130)
  Proteoglycans in cancer (map05205)
  MicroRNAs in cancer (map05206)

[Functional classification]
  KEGG Orthology (KO) > Brite Hierarchies > Protein families: signaling and cellular processes > Cytoskeleton proteins
  KEGG Orthology (KO) > Brite Hierarchies > Protein families: signaling and cellular processes > Exosome
  Cytoskeleton proteins > Eukaryotic cytoskeleton proteins > Actin filaments / Microfilaments > Actin-binding proteins > Ezrin/Radixin/Moesin
  Exosome > Exosomal proteins > Proteins found in most exosomes

[Genes in model organisms]
  Homo sapiens (human): EZR
  Mus musculus (house mouse): Ezr
  Rattus norvegicus (rat): Ezr
  Danio rerio (zebrafish): ezra, ezrb

[Cross-references]
  TC: 8.A.25.1.1

[References]
  Bonilha VL. Focus on molecules: ezrin. Exp Eye Res 84:613-4 (2007) doi:10.1016/j.exer.2006.01.011
  Turunen O et al. Cytovillin, a microvillar Mr 75,000 protein. cDNA sequence, prokaryotic expression, and chromosomal localization. J Biol Chem 264:16727-32 (1989) PMID:2674140
